Pathway figure: Metabolism of PtdIns(4,5)P2 by PLCG and PI3K
Paper: Antigen receptor signalling: a distinctive role for the p110δ isoform of PI3K. Klaus Okkenhaug, et al. Trends Immunol. 2007 Feb;28(2-2):80-87. PMC2358943, F1
Candidate Homo sapiens genes, from OCR of the figure and alias matching: PTEN, PI3, PDK1, TEC, TSC2, TSC1, BCL10, MTOR, MALT1

Caption: Metabolism of PtdIns(4,5)P2 by PLCγ and PI3K. PLCγ hydrolyses PtdIns(4,5)P2 to yield Ins(1,4,5)P3 and DAG, both of which function as signalling molecules. Ins(1,4,5)P3 stimulates the release of Ca2+ from the ER into the cytosol, which triggers the nuclear translocation of NFAT. DAG binds to and activates RasGRP, which stimulates Ras and the Erk pathway, leading to AP-1-dependent transcription. Ras also binds to p110 and contributes to optimal PI3K activation. DAG binds to and activates PKC, which activates NF-κB through CARMA1, BCL10 and MALT1. By contrast, PI3K phosphorylates PtdIns(4,5)P2 at position 3 to produce the membrane phosphoinositol lipid PtdIns(3,4,5)P3. PtdIns(3,4,5)P3 functions as an anchor and cofactor for proteins with PtdIns(3,4,5)P3-binding PH domains such as Akt, Tec family kinases, and various GEFs and GAPs. Pdk1 is required to co-activate Akt. Akt phosphorylates and inactivates Foxo and GSK3. GSK3 can phosphorylate and inactivate NFAT. Akt stimulates mTOR through Tsc1 and Tsc2. Tec kinases can phosphorylate PLCγ and contribute to its optimal activity. PI3K signalling is antagonised by the Pten phosphoinositide phosphatase, which removes the 3-phosphate, and the SHIP phosphatase, which removes the 5-phosphate. The role of PI(3,4)P2-binding proteins is still unknown. Although PLCγ and PI3K generate mutually exclusive second messenger signalling molecules, several of the pathways activated by these second messengers interact, and the signals are further integrated by the cell to promote gene transcription, cell growth and differentiation. p110δ seems to be the principal PI3K isoform in the context of antigen receptor signaling; however, p110α and p110β are also expressed in lymphocytes but their roles in antigen receptor signalling are unknown. Abbreviations: BCL10, B cell lymphoma 10; CARMA1, caspase recruitment domain (CARD)-containing membrane-associated guanylate kinase (MAGUK) protein 1; IP3, inositol(1,4,5)-trisphosphate; MALT1, mucosa-associated lymphoid tissue lymphoma translocation protein 1; PI, phosphatidylinositol.
